Class: voltage-gated ion channel

Ligands:
1. Approved drug: fampridine (channel blocker, non-selective; pIC50 2.8; human; PMID 9612272)
2. Approved drug: quinine (channel blocker; pIC50 4.9; human; PMID 9612272)
3. tetraethylammonium (channel blocker, non-selective; pIC50 2.6; human; PMID 9612272)
4. GxTx-1E (gating inhibitor; pKd 8.6; human; PMID 16567526)
5. RY785 (gating inhibitor; pIC50 6.7; human; PMID 21948463)
6. RY796 (gating inhibitor; pIC50 7.1; human; PMID 21948463)
7. ScTx1 (gating inhibitor; pIC50 7.7; rat; PMID 12065754)

Target: Kv2.2
Family: Voltage-gated potassium channels (Kv)
Genes: human KCNB2; mouse Kcnb2; rat Kcnb2